agmo, alkylglycerol monooxygenase (Danio rerio)
===============================================

Lipid-related gene in the LIPID MAPS Proteome Database (LMP011738). Gene ID 405819. UniProt Q6NYE4.

Synonyms: tmem195; zgc:77121
Alternate names: alkylglycerol monooxygenase; transmembrane protein 195
EC Number: 1.14.16.5
Catalytic Activity: 1-alkyl-sn-glycerol + tetrahydrobiopterin + O(2) = 1-O-alkyl-sn-glycerol + dihydrobiopterin + H(2)O.
Cofactor: Name=Fe cation; Xref=ChEBI:CHEBI:24875; Evidence={ECO:0000250};
Function: Glyceryl-ether monooxygenase that cleaves the O-alkyl bond of ether lipids. Ether lipids are essential components of brain membranes (By similarity). {ECO:0000250}.
Similarity: Belongs to the sterol desaturase family. TMEM195 subfamily. {ECO:0000305}.
Subcellular Location: Endoplasmic reticulum membrane {ECO:0000250}; Multi-pass membrane protein {ECO:0000250}.
GO function: glyceryl-ether monooxygenase activity (ISS); iron ion binding (ISS)
GO process: ether lipid metabolic process (ISS); fatty acid biosynthetic process (IEA); membrane lipid metabolic process (ISS)
GO component: endoplasmic reticulum (ISS); integral component of membrane (IEA)
Domains: Fatty_acid_hydroxylase